Reaction: biotin:CoA ligase (AMP-forming)
KEGG reaction R01075

Equation:
ATP + Biotin + CoA <=> AMP + Diphosphate + Biotinyl-CoA

Compounds:
- ATP (C00002, C10H16N5O13P3)
- CoA (C00010, C21H36N7O16P3S)
- Diphosphate (C00013, H4P2O7)
- AMP (C00020, C10H14N5O7P)
- Biotin (C00120, C10H16N2O3S)
- Biotinyl-CoA (C01894, C31H50N9O18P3S2)

Substrate-product pairs:
- CoA / Biotinyl-CoA (RC00004)
- Biotin / Biotinyl-CoA (RC00014)

Enzymes:
- biotin---CoA ligase (EC 6.2.1.11)

Comment:
- two-step reaction (see R01074+R03762)

Cross-references:
- RHEA: 19684
